Organism: Mus musculus
Source: PhosphoSitePlus regulatory sites

Modified sites with a known effect (1):
- K171 sumoylation: KCNKGLVkAPVWWPM | process: transcription, induced; signaling pathway regulation | note: induces Notch signaling pathway | PMID 17509614

Protein: Fhl1 (four and a half LIM domains 1)
Protein type: Cell development/differentiation
UniProt: P97447-2
